mannose-(inositol-P)2-ceramide, ceramide-3 (24C), yeast-specific (cpd15257) in ModelSEED biochemistry

formula C60H115NO26P2, charge -2, mass 1327.0

BiGG mip2c324_SC

Formed in:
- 0.01 1-Phosphatidyl-myo-inositol + 0.01 mannose-inositol phosphorylceramide, ceramide-3 (24C), yeast-specific <=> 0.01 1,2-Diacylglycerol, yeast-specific + 0.01 mannose-(inositol-P)2-ceramide, ceramide-3 (24C), yeast-specific (rxn09589)
Consumed in:
- H2O + 0.01 mannose-(inositol-P)2-ceramide, ceramide-3 (24C), yeast-specific <=> H+ + Ceramide-3 Phytosphingosine:n-C24:0OH) + Mannose-(inositol-P)2 (rxn13351)